FBL (fibrillarin)
Signalling relations curated in SPIKE. Organism: Homo sapiens.

Interacts with: PASK (Y2H) [PMID 17145710, 17353931]; ARRB2 (Y2H) [PMID 17145710, 17353931]; UBTF [PMID 16514417]; BAK1 (Y2H) [PMID 17145710, 17353931]; TBC1D17 (IP) [PMID 16169070]; SMN2 (Y2H) [PMID 8670859]; MYO1C (Y2H) [PMID 17145710]; MYO1A [PMID 16514417]; DDX56 (IP) [PMID 17353931]; CD40 (Y2H) [PMID 17145710, 17353931]; RIOK3 (Y2H) [PMID 17145710, 17353931]; MAP3K14 (Y2H) [PMID 14743216, 17145710]; ACTB [PMID 16514417]; CFLAR (Y2H) [PMID 17145710]; COPS5 (Y2H) [PMID 17145710]; CDK2 (Y2H) [PMID 17145710, 17353931]; BAZ2A (Y2H) [PMID 17145710]; RELA (Y2H) [PMID 14743216, 17145710]; MED19 (Y2H) [PMID 17145710]; CIAO1 (Y2H) [PMID 17145710]; PACSIN3 (Y2H) [PMID 17145710]; ILK (Y2H) [PMID 17145710]; RTCA (Y2H) [PMID 17145710, 17353931]; PRMT1 (IP) [PMID 16713569]